Pex14 (MGI:MGI:1927868)
Organism: Mus musculus
Type: Gene Ontology causal activity model

Other statements:
- Pex14 (located in peroxisomal membrane (part of fibroblast)) [direct assay: PMID 16449325]
- Pex14 (located in peroxisomal membrane (part of liver)) [direct assay: PMID 16449325]
- Pex14 (located in peroxisomal membrane) [sequence orthology: GO_REF:0000008]
- Pex14 (located in peroxisome (part of cerebellum; part of Purkinje cell)) [direct assay: PMID 15026142]
- Pex14 (located in peroxisome (part of cerebellum; part of glial cell)) [direct assay: PMID 15026142]